Are Short Chain Fatty Acids in Gut Microbiota Defensive Players for Inflammation and Atherosclerosis?.
Are Short Chain Fatty Acids in Gut Microbiota Defensive Players for Inflammation and Atherosclerosis?. Hideo Ohira, et al. J Atheroscler Thromb. 2017 Jul 1;24(7):660-672. PMC5517538, F1

Hypothetical pathways based on the results of the suppressive effect of butyrate depends on the prostaglandin E2 (PGE2)-mediated pathwayCited from the reference 73(A) The effect of butyrate on PGE2 production in the interaction between co-cultured macrophages and adipocytes. Co-culture elevates calcium-dependent cytosolic phospholipase A2 (cPLA2) activity in macrophages, secretory PLA2 (sPLA2) activity in adipocytes and macrophages, and the expression of adipose-specific PLA2 (AdPLA2) protein and mRNA in adipocytes. Butyrate elevates cPLA2 activity to a greater degree in macrophages. Co-culture elevates cyclooxygenase-2 (COX2) expression in both cells, and butyrate further enhances COX2 expression in both cells. Butyrate increases PGE2 production more than coculture alone.(B) The effects of butyrate and PGE2 on lipolysis in co-cultured adipocytes. Co-culture increases cyclic adenosine monophosphate (cAMP) and protein kinase A (PKA) levels in adipocytes and increases the release of free fatty acids (FFAs) and free glycerol into the medium (lipolysis). Butyrate suppresses cAMP and PKA levels, and exogenous PGE2 via prostaglandin E receptor 3 (EP3) has a lesser effect than butyrate. These suppressive effects may reduce the activities of lipases, including adipose triglyceride lipase (ATGL) and hormone-sensitive lipase (HSL), thus resulting in inhibition of lipolysis.(C) The effects of butyrate and exogenous PGE2 on cAMP- and nuclear factor-kappa B (NF-κB)–mediated lipolysis in tumor necrosis factor-α (TNF-α)–stimulated 3T3-L1 adipocytes. Co-culture increases TNF-α production. TNF-α increases cAMP, leading to increased lipolysis. Anti–TNF-α antibody, butyrate, or exogenous PGE2 decrease cAMP levels and reduce lipolysis in TNF-α–stimulated 3T3-L1 cells. The GPR109A-mediated pathway may be the predominant pathway regulating the effect of butyrate on lipolysis in TNF-α–stimulated 3T3-L1 cells.PTX (pertussis toxin), an inhibitor blocking G-protein coupled receptor (GPR) 41- and/or GPR109A-mediated signaling; SC 58635, COX2 selective inhibitor; L798106, EP3 selective antagonist; SQ22536, adenylyl cyclase selective inhibitor; BAY11-7082, NF-αB–selective inhibitor
